Caption: . Major approaches to pathway and network analysis of cancer data.
Paper: Pathway and Network Analysis of Cancer Genomes. Pau Creixell, et al. Nat Methods. ;12(7):615-621. PMC4717906, F1
Pathway figure: Pathway and Network Analysis of Cancer Genomes
